Reaction: (2R)-hydroxyhexadecanal (MNXM35167) [side 1] = (2R)-hydroxyhexadecanal (MNXM35167) [side 2]
Mass and charge balanced. Transport between compartments.
Compounds:
- (2R)-hydroxyhexadecanal (MNXM35167; chebi:138635), C16H32O2, charge 0, SMILES CCCCCCCCCCCCCC[C@@H](O)C=O

The same reaction in each source database:
- BiGG: 2-Hydroxyhexadecanal [model boundary] = 2-Hydroxyhexadecanal [cytosol]

Names: Demand for 2-Hydroxyhexadecanal, Cytosolic

Source identifiers: BiGG DM_hhxdcal_c
MetaNetX MNXR155922
